(CH3)3N (cpd00441) in ModelSEED biochemistry

formula C3H10N, charge 1, mass 60.0; SMILES C[NH+](C)C; InChIKey GETQZCLCWQTVFV-UHFFFAOYSA-O

Synonyms: (CH3)3NH; (CH3)3NH+; N,N-Dimethylmethanamine; N,N-dimethylmethanamine; N,N-dimethylmethanaminium; TMA; Trimethylamine; trimethylamine

KEGG C00565; MetaCyc TRIMETHYLAMINE; ChEBI 58389; BiGG tma

Formed in:
- NADH + 2 H+ + (CH3)3NO => H2O + NAD + (CH3)3N (rxn01861, EC 1.6.6.9)
- H+ + (CH3)3NO + FADH2 => H2O + FAD + (CH3)3N (rxn01862, EC 1.6.6.9)
- H+ + (CH3)3NO + Menaquinol 8 => H2O + (CH3)3N + Menaquinone 8 (rxn09313)
- H+ [inside] + (CH3)3NO [inside] + Menaquinol 8 [outside] => H2O [inside] + (CH3)3N [inside] + Menaquinone 8 [outside] (rxn09314)
- H+ + (CH3)3NO + 2-Demethylmenaquinol 8 => H2O + (CH3)3N + 2-Demethylmenaquinone 8 (rxn09315)
- H+ [inside] + (CH3)3NO [inside] + 2-Demethylmenaquinol 8 [outside] => H2O [inside] + (CH3)3N [inside] + 2-Demethylmenaquinone 8 [outside] (rxn09316)
- (CH3)3N [inside] <=> (CH3)3N [outside] (rxn09318)
- H+ [outside] + (CH3)3N [outside] <=> H+ [inside] + (CH3)3N [inside] (rxn10614)
- H+ [inside] + (CH3)3NO [inside] + Ubiquinol-8 [outside] => H2O [inside] + (CH3)3N [inside] + Ubiquinone-8 [outside] (rxn13748)
- O2 + H+ + DL-CARNITINE + NADH-P-OR-NOP <=> H2O + (CH3)3N + D,L-malic semialdehyde + NAD-P-OR-NOP (rxn24122)
- H+ + artilacer + MtqC-Proteins <=> (CH3)3N + Methylated-MtqC-Proteins (rxn24641, EC 2.1.1.252)
- 3 H+ + (CH3)3NO + 2 e- <=> H2O + (CH3)3N (rxn26268)
- H+ + (CH3)3NO + Menaquinols <=> H2O + (CH3)3N + Menaquinones (rxn26269, EC 1.7.2.3)
- NADPH + O2 + H+ + Carnitine => H2O + NADP + (CH3)3N + D,L-malic semialdehyde (rxn37257)
- NADH + O2 + H+ + Carnitine => H2O + NAD + (CH3)3N + D,L-malic semialdehyde (rxn37258)
- NADPH + O2 + H+ + D-Carnitine => H2O + NADP + (CH3)3N + D,L-malic semialdehyde (rxn37259)
- NADH + O2 + H+ + D-Carnitine => H2O + NAD + (CH3)3N + D,L-malic semialdehyde (rxn37260)
- NADPH + O2 + H+ + DL-CARNITINE => H2O + NADP + (CH3)3N + D,L-malic semialdehyde (rxn38848)
- NADH + O2 + H+ + DL-CARNITINE => H2O + NAD + (CH3)3N + D,L-malic semialdehyde (rxn38849)
- H+ + Corrinoid + artilacer <=> (CH3)3N + Methylcorrinoid (rxn39971)
- O2 + H+ + gamma-butyrobetaine + NADH-P-OR-NOP <=> H2O + 4-Oxobutanoate + (CH3)3N + NAD-P-OR-NOP (rxn41998, EC 1.14.13.239)
- O2 + H+ + Carnitine + NADH-P-OR-NOP <=> H2O + (CH3)3N + NAD-P-OR-NOP + (3R)-3-hydroxy-4-oxobutanoate (rxn43376)
- H+ + artilacer + MtqC-Proteins <=> (CH3)3N (rxn44844, EC 2.1.1.252)
- O2 + H+ + Choline + NADH-P-OR-NOP <=> H2O + Glycolaldehyde + (CH3)3N + NAD-P-OR-NOP (rxn46456)
- H+ + (CH3)3NO + a menaquinol <=> H2O + (CH3)3N + a menaquinone (rxn49878)
- NADPH + O2 + H+ + Carnitine => H2O + NADP + (CH3)3N + (3R)-3-hydroxy-4-oxobutanoate (rxn53880)
- NADH + O2 + H+ + Carnitine => H2O + NAD + (CH3)3N + (3R)-3-hydroxy-4-oxobutanoate (rxn53886)
- NADH + O2 + H+ + gamma-butyrobetaine => H2O + NAD + 4-Oxobutanoate + (CH3)3N (rxn54480)
- NADH + O2 + H+ + Choline => H2O + NAD + Glycolaldehyde + (CH3)3N (rxn54481)
- NADH + O2 + H+ + BET => H2O + NAD + Glyoxalate + (CH3)3N (rxn54482)
- H+ + artilacer + Co(I)-[tetramethylammonium-specific corrinoid protein] <=> (CH3)3N + methyl-Co(III)-[tetramethylammonium-specific corrinoid protein] (rxn54745)
- H+ [outside] + (CH3)3NO [outside] + Menaquinols [inside] <=> H2O [outside] + (CH3)3N [outside] + Menaquinones [inside] (rxn58775)
- 3 H+ [outside] + (CH3)3NO [outside] + 2 e- [inside] <=> H2O [outside] + (CH3)3N [outside] (rxn59197)
Consumed in:
- (CH3)3N + Thiourocanic acid => Ergothioneine (rxn03331)
- NADH + O2 + (CH3)3N => H2O + NAD + (CH3)3NO (rxn03899, EC 1.14.13.148, 1.14.13.8)
- H2O + (CH3)3N + Electron-transferring flavoprotein <=> Formaldehyde + (CH3)2NH + Reduced electron-transferring flavoprotein (rxn06177, EC 1.5.8.2)
- Acetylphosphate + (CH3)3N + trdox <=> Phosphate + BET + trdrd (rxn07209, EC 1.21.4.4)
- (CH3)3N + CoM <=> (CH3)2NH + Methyl CoM (rxn10613, EC 2.1.1.-)
- H2O + Acetylphosphate + (CH3)3N + trdox <=> Phosphate + H+ + BET + trdrd (rxn11678, EC 1.21.4.4)
- H2O + Acetylphosphate + (CH3)3N + Ox-Thioredoxin <=> Phosphate + H+ + BET + Red-Thioredoxin (rxn17220, EC 1.21.4.4)
- H2O + (CH3)3N + ETF-Oxidized <=> Formaldehyde + (CH3)2NH + ETF-Reduced (rxn17253, EC 1.5.8.2)
- H2O + (CH3)3N + 2 Cytochromes-C-Oxidized <=> 3 H+ + (CH3)3NO + 2 Cytochromes-C-Reduced (rxn17265, EC 1.7.2.3)
- H+ + (CH3)3N + MttC-Proteins <=> (CH3)2NH + Methylated-MttC-Proteins (rxn24612, EC 2.1.1.250)
- H2O + (CH3)3N + Oxidized-Flavoproteins <=> Formaldehyde + 2 H+ + (CH3)2NH + Reduced electron-transferring flavoprotein (rxn33163, EC 1.5.8.2)
- NADPH + O2 + (CH3)3N => H2O + NADP + (CH3)3NO (rxn39508, EC 1.14.13.148)
- H+ + (CH3)3N + Corrinoid <=> (CH3)2NH + Methylcorrinoid (rxn39970)
- Acetaldehyde + (CH3)3N => Choline (rxn40127, EC 4.3.99.4)
- H+ + (CH3)3N + MttC-Proteins <=> (CH3)2NH (rxn45673, EC 2.1.1.250)
- H2O + Acetylphosphate + (CH3)3N + trdox <=> Phosphate + H+ + BET + thioredoxin-dithiol (rxn48714)
- H2O + H+ + (CH3)3N + oxidized [electron-transfer flavoprotein] <=> Formaldehyde + (CH3)2NH + Reduced electron-transferring flavoprotein (rxn48716)
- H2O + (CH3)3N + 2 Fe(III)-[cytochrome c] <=> 3 H+ + (CH3)3NO + 2 Fe(II)-[cytochrome c] (rxn49608)
- H+ + (CH3)3N + Co(I)-[trimethylamine-specific corrinoid protein] <=> (CH3)2NH + methyl-Co(III)-[trimethylamine-specific corrinoid protein] (rxn50961)
- (CH3)3N + Crotonyl-CoA => gamma-butyrobetainyl-CoA (rxn59795)